id2a (ZFIN:ZDB-GENE-020910-1)
Organism: Danio rerio
Type: Gene Ontology causal activity model

Annotated activities:
- id2a acts causally upstream of or within regulation of photoreceptor cell differentiation [PMID 22981606]
- id2a acts causally upstream of or within regulation of retina development in camera-type eye [PMID 22981606]
- id2a acts causally upstream of or within liver development [PMID 26845333]
- id2a acts causally upstream of or within mitotic intra-S DNA damage checkpoint signaling [PMID 20943708]
- id2a acts causally upstream of or within regulation of neuron differentiation [PMID 20943708]
- id2a acts causally upstream of or within regulation of Notch signaling pathway [PMID 22981606]